Caption: Schematic of the biosynthetic pathways for producing isopropanol, isobutanol, and 3-methyl-1-butanol in C. necator H16. The isopropanol pathway is shown in blue, two different isobutanol pathways in yellow, the 3-methyl-1-butanol pathway in orange, and the polyhydroxybutyrate pathway in white. Native genes are shown in blue, while heterologous genes are shown in red. IPA: isopropanol; IBT: isobutanol; 3MB: 3-methyl-1-butanol; PHB: polyhydroxybutyrate
Paper: Synthetic biology toolkit for engineering Cupriviadus necator H16 as a platform for CO2 valorization. Haojie Pan, et al. Biotechnol Biofuels. 2021;14:212. PMC8570001, F3
Pathway figure: Synthetic biology toolkit for engineering Cupriviadus necator H16 as a platform for CO2 valorization
